Relations of Homo sapiens MIR1273H in Comparative Toxicogenomics Database, through Pathway Commons

MIR1273H is affected by paracetamol [PMID 28545106].